FYTTD1 (Homo sapiens): relations recorded in Comparative Toxicogenomics Database
This database curates links between chemicals and genes. Its gene-to-gene pairs are inferred by rule, often only because both genes are linked to the same chemical, so the cited papers may not show a direct effect.

FYTTD1 has its expression controlled by INS [PMID 28628672].
FYTTD1 is affected by 17beta-estradiol [PMID 16514628]; 2-methylcholine [PMID 21179406]; 3-isobutyl-1-methyl-7H-xanthine [PMID 28628672]; FR900359 [PMID 37730182]; afimoxifene [PMID 16514628]; aflatoxin B1 [PMID 27153756]; benzo[a]pyrene [PMID 27901495]; benzo[a]pyrene diol epoxide I [PMID 20018196]; bisphenol F [PMID 28628672]; cadmium atom [PMID 35301059]; caffeine [PMID 35688186]; cyclosporin A [PMID 20106945]; dexamethasone [PMID 28628672]; dicrotophos [PMID 28302478]; fulvestrant [PMID 16514628]; hydrogen peroxide [PMID 20044591, 21179406]; indometacin [PMID 28628672]; ozone [PMID 35430440]; raloxifene hydrochloride [PMID 16514628]; ribonucleotide; sunitinib [PMID 31533062]; temozolomide [PMID 31758290]; valproic acid [PMID 24935251, 25979313].